EIF3L: innate immunity interactions
Curated in InnateDB. Organism: Homo sapiens.

RNF2 (RING1B) physically associates with EIF3L (physical association). anti bait coimmunoprecipitation, epithelial cell, prostate gland, PMID 24457600